Apoptosis and necrosis
The convergence of radiation and immunogenic cell death signaling pathways. Encouse B. Golden, et al. Front Oncol. 2012;2:88. PMC3413017, Figure 1

Apoptosis and necrosis. IR-induced apoptosis through the intrinsic apoptotic pathway begins with the development of DNA DSBs. ATM and CHK2 associated p53 phosphorylation events result in the nuclear accumulation of transcriptionally active p53, which in turn transactivates the pro-apoptotic genes PUMA, Bax, and Noxa. Cytoplasmic PUMA disrupts the Bcl-XL/p53 complex and liberates p53. Free cytoplasmic p53 disrupts the Bcl2/Bax complex by associating with the anti-apoptotic protein Bcl2 and releasing the pro-apoptotic protein Bax. Bax triggers cell death through the release of cytochrome c from the mitochondria, resulting in apoptosome formation and activation effector caspases and apoptosis. The extrinsic pathway involves signaling through death receptors. IR activation of p53, results in downstream transactivation of CD95/Fas and the CD95/Fas ligand. CD95/Fas ligand binding to CD95/Fas induces trimerization and clustering of the intracellular death domain (DD) region of the receptor. The DD recruits the adaptor protein, Fas-associated death domain (FADD). The death effector domain of FADD recruits pro-caspase-8, forming the death-inducing signaling complex. Activation of the initiator caspase-8 leads to activation of effector caspases and apoptosis. Additionally, IR-induced membrane stress leads to ceramide production, second messenger signaling, and apoptosis. RIP1 protein is associated with the FADD and is a key upstream kinase involved in the activation of regulated necrosis. Regulated necrosis is sustained in death receptor stimulated cells that are caspase-8 deficient or inhibited.

Automatic matches of the figure's words to Homo sapiens gene names (unchecked): FADD, ATM, BAX, MDM2
